Curated chemical-gene interactions, Comparative Toxicogenomics Database
Organism: Cyprinus carpio

Interactions in context:
- [Sodium Chloride co-treated with the compound] results in decreased phosphorylation of GABRB3 protein (PMID 28964900)

Effects on cell and tissue processes:
- Phenol affects the reaction [[Sodium Chloride co-treated with the compound] results in increased ATP hydrolysis activity], in Brain, Cell Membrane (PMID 28964900)
- the compound results in increased ATP hydrolysis activity, in Brain, Cell Membrane (PMID 28964900)
- [Sodium Chloride co-treated with the compound] results in increased ATP hydrolysis activity, in Brain, Cell Membrane (PMID 28964900)

Compound: Sodium Bicarbonate (MeSH D017693)
